MRPS30
Organism: Homo sapiens

Complexes listed under this subunit:
1. 28S ribosomal subunit, mitochondrial: MRPS12, MRPS14, DAP3, MRPS22, MRPS25, MRPS10, MRPS35, MRPS5, KGD4, MRPS11, MRPS15, MRPS21, MRPS34, MRPS6, MRPS9, MRPS27, MRPS31, MRPS24, MRPS26, MRPS30, MRPS18A, MRPS33, MRPS28, MRPS17, MRPS7, MRPS2, MRPS16, MRPS18C, MRPS23, MRPS18B [CORUM, Compleat; PMID 14681386]